BMP10 signalling
Organism: Mus musculus
Source: CellChatDB v2

Ligand -> receptor pairs (+ joins subunits):
Bmp10 -> Acvrl1+Bmpr2 (secreted signaling; KEGG: mmu04350; PMID 26893264, 25620979)
Bmp10 -> Acvrl1+Acvr2a (secreted signaling; KEGG: mmu04350; PMID 26893264, 25620979)
Gdf2 -> Acvrl1+Bmpr2 (secreted signaling; KEGG: mmu04350; PMID 26893264)
Gdf2 -> Acvrl1+Acvr2a (secreted signaling; KEGG: mmu04350; PMID 26893264)

Co-stimulatory receptors: Eng
Ligand-side genes: Bmp10 (Bone morphogenetic protein 10); Gdf2 (Growth/differentiation factor 2)
Receptor genes: Acvr2a (Activin receptor type-2A); Acvrl1 (Activin receptor type-1-like); Bmpr2 (Bone morphogenetic protein receptor type-2)